ube2na (ZFIN:ZDB-GENE-040426-2873)
Organism: Danio rerio
Type: Gene Ontology causal activity model

Annotated activities:
- ube2na acts causally upstream of or within DNA damage response [direct assay: PMID 20556485]
- ube2na acts causally upstream of or within protein polyubiquitination [physical interaction: PMID 20556485]